Reaction: 1-14:0-2-lysophosphatidylcholine + (5Z,8Z,11Z,14Z)-eicosatetraenoate = Phosphatidylcholine(14:0/20:4(5Z,8Z,11Z,14Z)) + H2O
Not balanced or not checked.
Compounds:
- 1-14:0-2-lysophosphatidylcholine (MNXM1091648; biggM:1agpc140)
- (5Z,8Z,11Z,14Z)-eicosatetraenoate (MNXM1107770; chebi:32395), C20H31O2, charge -1, SMILES CCCCC/C=C\C/C=C\C/C=C\C/C=C\CCCC(=O)[O-]
- Phosphatidylcholine(14:0/20:4(5Z,8Z,11Z,14Z)) (MNXM1093713; biggM:pc140204n6)
- H2O (WATER; mnx:WATER), H2O, charge 0, SMILES [H]O[H]

The same reaction in each source database:
- BiGG: H+ + Arachidonic acid + 1-14:0-2-lysophosphatidylcholine = H2O H2O + Phosphatidylcholine(14:0/20:4(5Z,8Z,11Z,14Z))

Names: Phospholipase A2 (14:0/20:4(5Z,8Z,11Z,14Z)) (phosphatidylcholine)

Source identifiers: BiGG PLA2PC_MYRS_ARA_c
MetaNetX MNXR160897
